A pathway in Bos taurus.

Steps of the pathway (the order is not curated; it follows the arrows of the diagram):
1. (131 Iodide, 127 Iodide) => (127 Iodide, 131 Iodide) (with SLC5A5 [nucleus])
2. TRH [nucleus] -> CGA [nucleus]
3. CGA [nucleus] -> TSHR [nucleus]
4. L-Tyrosine [nucleus] -> TG [nucleus] (also taking part, side not shown in the drawing: (127 Iodide, 131 Iodide); catalysed by Thyroidperoxidase [nucleus])
5. TG [nucleus] => mono- and di-iodotyrosines [nucleus]
6. mono- and di-iodotyrosines [nucleus] => Thyroxine (T4) [nucleus] + Triiodothyronine (T3) [nucleus]

Gene products (5): CGA, TRH, TSHR, SLC5A5, TG

Small molecules: Triiodothyronine (T3), 127 Iodide, 131 Iodide, L-Tyrosine, Thyroxine (T4)

Pathway name: Thyroxine (thyroid hormone) production
Bos taurus pathway, WikiPathways WP3237
This pathway was inferred from Homo sapiens pathway WP1981_96314] with a 83.0% conversion rate.
Classified as: thyroid gland disease; thyroid hormone signaling pathway

Thyroxine hormone is produced in the thyroid gland from tyrosine and iodine. Thyrotropin-releasing hormone (TRH) is produced by the hypothalamus. It stimulates the production of thyroid-stimulating hormone (TSH) in the anterior pituitary gland, which affects the thyroid-stimulating hormone receptor (TSHR). Iodine is captured by a hydrogen peroxide trap procuced by thyroid peroxidase and added to the 3' and 5' postitions of tyrosine. This can either be free tyrosine or a tyrosine residue in thyroglobuline. After the multiple iodination steps this produces T3 and T4. 
The production of the thyroid hormones thyroxine (T4),tri-iodothyronine (T3) and reverse T3 (rT3) is dependent on the organification of iodine into thyroglobulin (Tg), the major protein product of the thyroid (2). This involves thyroid peroxidase catalyzed iodination of tyrosine residues in Tg to form mono- and di-iodotyrosines and their subsequent crosslinking to form the iodothyronines T3 and T4.

Iodine 131 is an important radioactive fallout product. It was released in the atmosphere after nuclear tests and after nuclear incidents like at Tchernobyl and Fukushima. Since the iodine is concentrated in the thyroid glant as a substrate for the process described here non-radioactive iodine 127 is given as competitor to people exposed.

Diagram labels: Hypothalamus; Anterior pituitary; Iodination of tyrosine; Spontaneous crosslinking; Thyroid
Literature for components:
- TG: PMID 221813
References:
- Ron E et al. (1995) Thyroid cancer after exposure to external radiation: a pooled analysis of seven studies. Radiat Res. PMID 7871153
- Van Herle, A.J . et al. (1979) Control of thyroglobulin synthesis and secretion N. Engl. J. Med. 301:239. PMID 221813